Pivotal Role of Phytohormones and Their Responsive Genes in Plant Growth and Their Signaling and Transduction Pathway under Salt Stress in Cotton
Pivotal Role of Phytohormones and Their Responsive Genes in Plant Growth and Their Signaling and Transduction Pathway under Salt Stress in Cotton. Irshad Ahmad, et al. Int J Mol Sci. 2022 Jul;23(13):7339. PMC9266544, F4

The role of gibberellin and salicylic acid cross-talk in mitigating salt stress in cotton. Salt stress induces oxidative stress. Oxidative stress triggers the production of reactive oxygen species (ROS) and causes cell death. ROS production is reduced by the supply of exogenously applied GA and SA. The overexpression of GASA genes and the exogenous supply of GA3 at the same time reverse salt stress which is further regulated by SA biosynthesis in plants due to the presence of GASA genes.
